Pathway: pyruvate fermentation to lactate
Organism: Streptococcus agalactiae serotype V (strain ATCC BAA-611 / 2603 V/R)

Class: Fermentation

Sub-pathway: (S)-lactate from pyruvate
Step 1 of 1: L-lactate dehydrogenase, gene ldh (SAG0959), UniProt Q8DZY3, EC 1.1.1.27
  (S)-lactate + NAD(+) = pyruvate + NADH + H(+) [RHEA:23444]
  Regulation: Allosterically activated by fructose 1,6-bisphosphate (FBP).
  Location: Cytoplasm
  Evidence for the pathway: by sequence model
